Organism: Homo sapiens

Components:
1. YEATS4 (YEATS domain-containing protein 4, UniProt O95619)
2. ACTL6A (Actin-like protein 6A, UniProt O96019)
3. ACTB (Actin, cytoplasmic 1, UniProt P60709)
4. MBTD1 (MBT domain-containing protein 1, UniProt Q05BQ5)
5. MORF4L2 (Mortality factor 4-like protein 2, UniProt Q15014)
6. VPS72 (Vacuolar protein sorting-associated protein 72 homolog, UniProt Q15906)
7. EPC2 (Enhancer of polycomb homolog 2, UniProt Q52LR7)
8. KAT5 (Histone acetyltransferase KAT5, UniProt Q92993)
9. EP400 (E1A-binding protein p400, UniProt Q96L91)
10. BRD8 (Bromodomain-containing protein 8, UniProt Q9H0E9)
11. EPC1 (Enhancer of polycomb homolog 1, UniProt Q9H2F5)
12. MEAF6 (Chromatin modification-related protein MEAF6, UniProt Q9HAF1)
13. DMAP1 (DNA methyltransferase 1-associated protein 1, UniProt Q9NPF5)
14. MRGBP (MRG/MORF4L-binding protein, UniProt Q9NV56)
15. ING3 (Inhibitor of growth protein 3, UniProt Q9NXR8)
16. MORF4L1 (Mortality factor 4-like protein 1, UniProt Q9UBU8)
17. RUVBL2 (RuvB-like 2, UniProt Q9Y230)
18. RUVBL1 (RuvB-like 1, UniProt Q9Y265)
19. TRRAP (Transformation/transcription domain-associated protein, UniProt Q9Y4A5)

Disease: Cancer (MONDO:0004992): A malignant neoplasm in which new abnormal tissue grow by excessive cellular division and proliferation more rapidly than normal and continues to grow after the stimuli that initiated the new growth cease
EC: 3.6.4.12, 2.3.1.48
Rhea reactions: RHEA:13065, RHEA:45948
PDB structures: 2n1d, 2xsz
Evidence: biological system reconstruction evidence based on inference from background scientific knowledge used in manual assertion (ECO:0005547)
References: PMID 27153538, PMID 15647280, PMID 12963728, PMID 14966270

Complex: NuA4 histone acetyltransferase complex
Complex Portal accession: CPX-978
Also called: TIP60 complex; TRRAP/TIP60 complex; Nucleosomal Acetyltransferase of H4 complex; NuA4/TIP60 complex

Histone acetyl transferase (HAT) complex involved in transcriptional activation of selected genes, mostly involved in apoptosis, cell-cycle regulation and hypoxia. Examples of regulated genes include TP53 (P04637)-dependent transcription genes, those containing promoters regulated by MYC (P01106) and highly transcribed genes such as those encoding ribosomal proteins. The major acetylation targets are lysines-5, 8, and 12 on nucleosomal H4, K5 and K15 on H2A, histone variants H2AZ and H2AX, as well as non-histone substrates such as TP53. The NuA4 complex can also acetylate H3 in free histones. A core complex formed by the subunits KAT5, EPC1, and ING3 is sufficient to enable strong HAT activity on nucleosomal templates (Piccolo NuA4 CPX-709). The NuA4 complex is rapidly recruited at double-strand breaks (DSBs) during double strand break repair to acetylate H4, H2A, and H2AX, thereby facilitating chromatin opening.

Properties: Molecular weight =1.5 MDa MBTD1 and KAT5 subunits are critical for the function of the NuA4 complex in facilitating DSBs, specifically through homologous recombination.

Gene Ontology: H4 histone acetyltransferase activity (GO:0010485); H2A histone acetyltransferase activity (GO:0043998); nucleosome (GO:0000786); ATP binding (GO:0005524); four-way junction DNA binding (GO:0000400); 3'-5' DNA helicase activity (GO:0043138); regulation of apoptotic process (GO:0042981); ATPase activity (GO:0016887); regulation of double-strand break repair (GO:2000779); NuA4 histone acetyltransferase complex (GO:0035267); regulation of cell cycle (GO:0051726); positive regulation of transcription, DNA-templated (GO:0045893); core promoter sequence-specific DNA binding (GO:0001046); positive regulation of double-strand break repair via homologous recombination (GO:1905168)